Regulon: CalR regulon
Species: Shewanella putrefaciens CN-32
Database: RegPrecise 3
Biological process: Utilization of aromatic compounds
Regulator family: TetR
Regulator locus tag: Sputcn32_2983
Regulog: CalR - Shewanellaceae
Regulator type: Transcription factor
Regulation mode: repressor
Size: 2 genes in 1 operons
Method: comparative genomics reconstruction; positions are relative to the first gene's start codon

Regulated operons:
Operon calB-calR
  Site: AACCGACTAATCAGTCGGTA at -104 (score 6.9)
  calB (Sputcn32_2982): Probable coniferyl aldehyde dehydrogenase (EC 1.2.1.68)
  calR (Sputcn32_2983): Transcriptional regulator, TetR family
